Inner membrane protein yehU (yehU, b2126, UniProt P0AD14)

Organism: Escherichia coli K-12 MG1655
EC: 2.7.13.3
Location: Cell inner membrane; Multi-pass membrane protein
General function: Signal transduction mechanisms

Metabolites
Adenosine triphosphate; ADP

Gene Ontology
Component: cell part; integral to membrane; intrinsic to membrane; membrane part
Function: adenyl nucleotide binding; adenyl ribonucleotide binding; ATP binding; binding; catalytic activity; kinase activity; nucleoside binding; protein histidine kinase activity; protein kinase activity; purine nucleoside binding; transferase activity; transferase activity, transferring phosphorus-containing groups; two-component sensor activity
Process: cellular cell wall organization; cellular component organization; cellular component organization or biogenesis; external encapsulating structure organization; signal transmission; signaling process; two-component signal transduction system (phosphorelay)

References
PMID 9278503, PMID 15919996, PMID 16738553